Bone morphogenetic protein 3 (gene BMP3, UniProt P12645, HMDBP14521); also called BMP-3, Bone morphogenetic protein 3A, Osteogenin, BMP-3A

Organism: Homo sapiens
Specific function: Growth factor of the TGF-beta superfamily that plays an essential role in developmental process by inducing and patterning early skeletal formation and by negatively regulating bone density. Antagonizes the ability of certain osteogenic BMPs to induce osteoprogenitor differentitation and ossification (PubMed:11138004, PubMed:15269709). Initiates signaling cascades by associating with type II receptor ACVR2B to activate SMAD2-dependent and SMAD-independent signaling cascades including TAK1 and JNK pathways (PubMed:31665064).
Domains: TGF_beta (PF00019)

Associated metabolites
TGF-beta

Pathways
Cytokine-cytokine receptor interaction (map04060)

Gene Ontology
Biological process: cell-cell signaling; cartilage development; skeletal system development; osteoblast differentiation; SMAD protein signal transduction; positive regulation of pathway-restricted SMAD protein phosphorylation
Cellular component: extracellular vesicular exosome; extracellular space
Molecular function: receptor binding; growth factor activity; cytokine activity; BMP receptor binding

References
PMID 15815621, PMID 15489334, PMID 3201241, PMID 24275569, PMID 11138004, PMID 13678778, PMID 15269709, PMID 31665064, PMID 17924656